linoleate 13S-lipoxygenase
EC 1.13.11.12
Class: Oxidoreductases > Acting on single donors with incorporation of molecular oxygen (oxygenases) > With incorporation of two atoms of oxygen
Systematic name: linoleate:oxygen 13-oxidoreductase
Also called: 13-lipoxidase; carotene oxidase; 13-lipoperoxidase; fat oxidase; 13-lipoxydase; lionoleate:O2 13-oxidoreductase

Reaction:
  (1) linoleate + O2 = (9Z,11E,13S)-13-hydroperoxyoctadeca-9,11-dienoate
  (2) alpha-linolenate + O2 = (9Z,11E,13S,15Z)-13-hydroperoxyoctadeca-9,11,15-trienoate

Reactions in KEGG:
  (9Z,12Z,15Z)-Octadecatrienoic acid + Oxygen <=> 9(S)-HPOT (R07864)
  Linoleate + Oxygen <=> (9Z,11E)-(13S)-13-Hydroperoxyoctadeca-9,11-dienoic acid (R03626)
  (9Z,12Z,15Z)-Octadecatrienoic acid + Oxygen <=> 13(S)-HPOT (R07869)

Substrates:
  linoleate; O2; alpha-linolenate

Products:
  (9Z,11E,13S)-13-hydroperoxyoctadeca-9,11-dienoate; (9Z,11E,13S,15Z)-13-hydroperoxyoctadeca-9,11,15-trienoate

Pathways:
  Linoleic acid metabolism (map00591)
  alpha-Linolenic acid metabolism (map00592)
  Metabolic pathways (map01100)
  Biosynthesis of secondary metabolites (map01110)

Comment:
  Contains nonheme iron. A common plant lipoxygenase that oxidizes linoleate and alpha-linolenate, the two most common polyunsaturated fatty acids in plants, by inserting molecular oxygen at the C-13 position with (S)-configuration. This enzyme produces precursors for several important compounds, including the plant hormone jasmonic acid. EC 1.13.11.58, linoleate 9S-lipoxygenase, catalyses a similar reaction at the second available position of these fatty acids.

Orthologs:
  lipoxygenase (LOX2S, K00454): Arabidopsis LOX3, LOX6, LOX4, LOX2

History:
  EC 1.13.11.12 created 1961 as EC 1.99.2.1, transferred 1965 to EC 1.13.1.13, transferred 1972 to EC 1.13.11.12, modified 2011, modified 2012

References:
  Christopher J et al. Isolation of an isozyme of soybean lipoxygenase. Biochim Biophys Acta 198:12-9 (1970) PMID:5461103
  THEORELL H et al. Crystalline lipoxidase. Acta Chem Scand 1:571-6 (1947) PMID:18907700
  Zimmerman DC and Vick BA. Specificity of flaxseed lipoxidase. Lipids 5:392-7 (1970) PMID:5447012
  Royo J et al. Characterization of three potato lipoxygenases with distinct enzymatic activities and different organ-specific and wound-regulated expression patterns. J Biol Chem 271:21012-9 (1996) PMID:8702864
  Bachmann A et al. Jasmonate-induced lipid peroxidation in barley leaves initiated by distinct 13-LOX forms of chloroplasts. Biol Chem 383:1645-57 (2002) PMID:12452441
